The Chrysophsin (Chrysophsin) Family (TC 1.C.88)

Transporter Classification Database family. Class 1: Channels/Pores; subclass 1.C: Pore-Forming Toxins (Proteins and Peptides).

Chrysophsin-1 is an amphipathic alpha-helical antimicrobial peptide produced in the gill cells of red sea bream. The peptide has broad range activity against both Gram-positive and Gram-negative bacteria but is more hemolytic than other antimicrobial peptides such as magainin (Mason et al., 2007). Chrysophsin-1 aligns parallel to the membrane surface, and the lipid acyl chains in mixed model membranes are destabilized. The C-terminal RRRH sequence affects the insertion of the peptide into membranes with differing lipid compositions and is crucial for pore formation and toxicity (Mason et al., 2007).

The generalized reaction catalyzed by chrysophsins is:

small molecules (in) small molecules (out)